4-xylene
organism not stated, Comparative Toxicogenomics Database, MeSH C031286

4-xylene binds to protein:
- CYP2A6 (PMID 18247580)

Interactions in context:
- 4-xylene binds to [3-xylene binds to CYP2A6 protein] (PMID 18247580)
- CYP2A6 protein results in increased oxidation of 4-xylene (PMID 18247580)
- CYP2E1 protein results in increased oxidation of 4-xylene (PMID 18247580)
